GMP biosynthesis in Nitrobacter winogradskyi (strain ATCC 25391 / DSM 10237 / CIP 104748 / NCIMB 11846 / Nb-255)

Class: Purine metabolism

Sub-pathway: GMP from XMP (L-Gln route)
Step 1 of 1: GMP synthase [glutamine-hydrolyzing], gene guaA (Nwi_2143), UniProt Q3SQP4, EC 6.3.5.2
  XMP + L-glutamine + ATP + H2O = GMP + L-glutamate + AMP + diphosphate + 2 H(+) [RHEA:11680]
  Function: Catalyzes the synthesis of GMP from XMP.
  Evidence for the pathway: by sequence model
